One subsystem of sintGEM, a genome-scale metabolic model of Sungouiella intermedia: 16 reactions and 1 gene.

1. PI 4,5-P2 phospholipase C (1-16:0, 2-16:1), cytoplasm, EC 3.1.4.11
   H2O + 1-phosphatidyl-1D-myo-inositol 4,5-bisphosphate (1-16:0, 2-16:1) -> H+ + diglyceride (1-16:0, 2-16:1) + 1D-myo-inositol 1,4,5-trisphosphate  (cytoplasm)
   Genes: YPL268W
   Evidence: PMID 17382260

2. PI 4,5-P2 phospholipase C (1-16:1, 2-16:1), cytoplasm, EC 3.1.4.11
   H2O + 1-phosphatidyl-1D-myo-inositol 4,5-bisphosphate (1-16:1, 2-16:1) -> H+ + 1D-myo-inositol 1,4,5-trisphosphate + diglyceride (1-16:1, 2-16:1)  (cytoplasm)
   Genes: YPL268W
   Evidence: PMID 17382260

3. PI 4,5-P2 phospholipase C (1-18:0, 2-16:1), cytoplasm, EC 3.1.4.11
   H2O + 1-phosphatidyl-1D-myo-inositol 4,5-bisphosphate (1-18:0, 2-16:1) -> H+ + 1D-myo-inositol 1,4,5-trisphosphate + diglyceride (1-18:0, 2-16:1)  (cytoplasm)
   Genes: YPL268W
   Evidence: PMID 17382260

4. PI 4,5-P2 phospholipase C (1-18:1, 2-16:1), cytoplasm, EC 3.1.4.11
   H2O + 1-phosphatidyl-1D-myo-inositol 4,5-bisphosphate (1-18:1, 2-16:1) -> H+ + 1D-myo-inositol 1,4,5-trisphosphate + diglyceride (1-18:1, 2-16:1)  (cytoplasm)
   Genes: YPL268W
   Evidence: PMID 17382260

5. PI 4,5-P2 phospholipase C (1-16:0, 2-18:1), cytoplasm, EC 3.1.4.11
   H2O + 1-phosphatidyl-1D-myo-inositol 4,5-bisphosphate (1-16:0, 2-18:1) -> H+ + 1D-myo-inositol 1,4,5-trisphosphate + diglyceride (1-16:0, 2-18:1)  (cytoplasm)
   Genes: YPL268W
   Evidence: PMID 17382260

6. PI 4,5-P2 phospholipase C (1-16:1, 2-18:1), cytoplasm, EC 3.1.4.11
   H2O + 1-phosphatidyl-1D-myo-inositol 4,5-bisphosphate (1-16:1, 2-18:1) -> H+ + 1D-myo-inositol 1,4,5-trisphosphate + diglyceride (1-16:1, 2-18:1)  (cytoplasm)
   Genes: YPL268W
   Evidence: PMID 17382260

7. PI 4,5-P2 phospholipase C (1-18:0, 2-18:1), cytoplasm, EC 3.1.4.11
   H2O + 1-phosphatidyl-1D-myo-inositol 4,5-bisphosphate (1-18:0, 2-18:1) -> H+ + 1D-myo-inositol 1,4,5-trisphosphate + diglyceride (1-18:0, 2-18:1)  (cytoplasm)
   Genes: YPL268W
   Evidence: PMID 17382260

8. PI 4,5-P2 phospholipase C (1-18:1, 2-18:1), cytoplasm, EC 3.1.4.11
   H2O + 1-phosphatidyl-1D-myo-inositol 4,5-bisphosphate (1-18:1, 2-18:1) -> H+ + 1D-myo-inositol 1,4,5-trisphosphate + diglyceride (1-18:1, 2-18:1)  (cytoplasm)
   Genes: YPL268W
   Evidence: PMID 17382260

9. PI 4,5-P2 phospholipase C (1-16:0, 2-16:1), nucleus, EC 3.1.4.11
   H2O + 1-phosphatidyl-1D-myo-inositol 4,5-bisphosphate (1-16:0, 2-16:1) -> 1D-myo-inositol 1,4,5-trisphosphate + H+ + diglyceride (1-16:0, 2-16:1)  (nucleus)
   Genes: YPL268W
   Evidence: PMID 17382260

10. PI 4,5-P2 phospholipase C (1-16:1, 2-16:1), nucleus, EC 3.1.4.11
   H2O + 1-phosphatidyl-1D-myo-inositol 4,5-bisphosphate (1-16:1, 2-16:1) -> 1D-myo-inositol 1,4,5-trisphosphate + H+ + diglyceride (1-16:1, 2-16:1)  (nucleus)
   Genes: YPL268W
   Evidence: PMID 17382260

11. PI 4,5-P2 phospholipase C (1-18:0, 2-16:1), nucleus, EC 3.1.4.11
   H2O + 1-phosphatidyl-1D-myo-inositol 4,5-bisphosphate (1-18:0, 2-16:1) -> 1D-myo-inositol 1,4,5-trisphosphate + H+ + diglyceride (1-18:0, 2-16:1)  (nucleus)
   Genes: YPL268W
   Evidence: PMID 17382260

12. PI 4,5-P2 phospholipase C (1-18:1, 2-16:1), nucleus, EC 3.1.4.11
   H2O + 1-phosphatidyl-1D-myo-inositol 4,5-bisphosphate (1-18:1, 2-16:1) -> 1D-myo-inositol 1,4,5-trisphosphate + H+ + diglyceride (1-18:1, 2-16:1)  (nucleus)
   Genes: YPL268W
   Evidence: PMID 17382260

13. PI 4,5-P2 phospholipase C (1-16:0, 2-18:1), nucleus, EC 3.1.4.11
   H2O + 1-phosphatidyl-1D-myo-inositol 4,5-bisphosphate (1-16:0, 2-18:1) -> 1D-myo-inositol 1,4,5-trisphosphate + H+ + diglyceride (1-16:0, 2-18:1)  (nucleus)
   Genes: YPL268W
   Evidence: PMID 17382260

14. PI 4,5-P2 phospholipase C (1-16:1, 2-18:1), nucleus, EC 3.1.4.11
   H2O + 1-phosphatidyl-1D-myo-inositol 4,5-bisphosphate (1-16:1, 2-18:1) -> 1D-myo-inositol 1,4,5-trisphosphate + H+ + diglyceride (1-16:1, 2-18:1)  (nucleus)
   Genes: YPL268W
   Evidence: PMID 17382260

15. PI 4,5-P2 phospholipase C (1-18:0, 2-18:1), nucleus, EC 3.1.4.11
   H2O + 1-phosphatidyl-1D-myo-inositol 4,5-bisphosphate (1-18:0, 2-18:1) -> 1D-myo-inositol 1,4,5-trisphosphate + H+ + diglyceride (1-18:0, 2-18:1)  (nucleus)
   Genes: YPL268W
   Evidence: PMID 17382260

16. PI 4,5-P2 phospholipase C (1-18:1, 2-18:1), nucleus, EC 3.1.4.11
   H2O + 1-phosphatidyl-1D-myo-inositol 4,5-bisphosphate (1-18:1, 2-18:1) -> 1D-myo-inositol 1,4,5-trisphosphate + H+ + diglyceride (1-18:1, 2-18:1)  (nucleus)
   Genes: YPL268W
   Evidence: PMID 17382260

Subsystem: AGE-RAGE signaling pathway in diabetic complications